EC 4.1.2.B6: aromatic (R)-hydroxynitrile lyase (BRENDA)
Reaction: (R)-mandelonitrile = cyanide + benzaldehyde
Class: Lyases > Carbon-carbon lyases > Aldehyde-lyases
Synonyms: (R)-Oxynitrilase
KEGG pathways: Biosynthesis of secondary metabolites; Cyanoamino acid metabolism
MetaCyc pathways: amygdalin and prunasin degradation; vicianin bioactivation

Protein:
- Vicia sativa [Han 2006]

Reaction and mechanism:
- (R)-mandelonitrile = cyanide + benzaldehyde (no activity with aliphatic substrates); Vicia sativa [Han 2006]

Substrates and products:
- no activity with heptanal; Vicia sativa [Han 2006]
- cyanide + 1,3-benzodioxole-5-carbaldehyde -> (2S)-1,3-benzodioxol-5-yl(hydroxy)ethanenitrile (product: 93% yield, 88% enantiomeric excess); Vicia sativa [Han 2006]
- cyanide + 4-fluorobenzaldehyde -> (2R)-(4-fluorophenyl)(hydroxy)ethanenitrile (product: 97% yield, 91% enantiomeric excess); Vicia sativa [Han 2006]
- cyanide + 4-methoxybenzaldehyde -> (2R)-hydroxy(4-methoxyphenyl)ethanenitrile (product: 52% yield, 94% enantiomeric excess); Vicia sativa [Han 2006]
- cyanide + benzaldehyde -> (R)-mandelonitrile (product: 100% yield, 99% enantiomeric excess); Vicia sativa [Han 2006]
- cyanide + furan-2-carbaldehyde -> (2S)-furan-2-yl(hydroxy)ethanenitrile (product: 96% yield, 97% enantiomeric excess. (S)-configuration is due to the Cahn-Ingold-Prelog rules); Vicia sativa [Han 2006]
- cyanide + pyridine-3-carbaldehyde -> (2R)-hydroxy(pyridin-3-yl)ethanenitrile (product: 71% yield, 3% enantiomeric excess); Vicia sativa [Han 2006]

Source tissue:
- seed (defatted meal); Vicia sativa [Han 2006]

Names used:
- (R)-Oxynitrilase; Vicia sativa [Han 2006]

References:
[Han 2006] Han, S.Q.; Ouyang, P.K.; Wei, P.; Hu, Y. Enzymatic synthesis of (R)-cyanohydrins by a novel (R)-oxynitrilase from Vicia sativa L (2006), Biotechnol. Lett., 28, 1909-1912.